Reaction: NADH (MNXM10) + H(+) (MNXM1) + progesterone (MNXM730474) = pregnenolone (MNXM735193) + NAD(+) (MNXM8)
Mass and charge balanced.
Compounds:
- NADH (MNXM10; chebi:57945), C21H27N7O14P2, charge -2, SMILES NC(=O)C1=CN([C@@H]2O[C@H](COP(=O)([O-])OP(=O)([O-])OC[C@H]3O[C@@H](N4C=NC5=C4N=CN=C5N)[C@H](O)[C@@H]3O)[C@@H](O)[C@H]2O)C=CC1
- H(+) (MNXM1; mnx:PROTON), H, charge 1, SMILES [H+]
- progesterone (MNXM730474; chebi:17026), C21H30O2, charge 0, SMILES CC(=O)[C@H]1CC[C@H]2[C@@H]3CCC4=CC(=O)CC[C@]4(C)[C@H]3CC[C@]12C
- pregnenolone (MNXM735193; chebi:16581), C21H32O2, charge 0, SMILES CC(=O)[C@H]1CC[C@H]2[C@@H]3CC=C4C[C@@H](O)CC[C@]4(C)[C@H]3CC[C@]12C
- NAD(+) (MNXM8; chebi:57540), C21H26N7O14P2, charge -1, SMILES NC(=O)C1=CC=C[N+]([C@@H]2O[C@H](COP(=O)([O-])OP(=O)([O-])OC[C@H]3O[C@@H](N4C=NC5=C4N=CN=C5N)[C@H](O)[C@@H]3O)[C@@H](O)[C@H]2O)=C1

The same reaction in each source database:
- BiGG: H+ + Nicotinamide adenine dinucleotide - reduced + Prgstrn c = Nicotinamide adenine dinucleotide + Prgnlone c
- KEGG: Pregnenolone + NAD+ <=> Progesterone + NADH + H+
- MetaCyc: pregnenolone + NAD+ = progesterone + NADH + H+
- SABIO-RK: NAD+ + Pregnenolone = NADH + H+ + Progesterone
- ModelSEED: NAD + Pregnenolone = NADH + H+ + Progesterone
- VMH: Nicotinamide adenine dinucleotide + pregnenolone => h + Nicotinamide adenine dinucleotide - reduced + progesterone

Names: 3 beta-hydroxysteroid dehydrogenase/delta 5-->4-isomerase type I; pregnenolone:NAD+ 3-oxidoreductase; Pregnenolone:NAD+ 3-oxidoreductase; R02216; 3beta-hydroxy-Delta(5)-steroid dehydrogenase; steroid Delta-isomerase
EC numbers: 1.1.1.145 (3beta-hydroxy-Delta(5)-steroid dehydrogenase); 5.3.3.1 (steroid Delta-isomerase)
Source identifiers: BiGG HSD3B11, BiGG HSD3B11r, KEGG R02216, MetaCyc RXN-9722, SABIO-RK 2188, ModelSEED rxn01586, VMH HSD3B11, VMH HSD3B11r
MetaNetX MNXR145258
